Pathway figure: Accumulated lysosomal products on cellular and tissue homeostasis
Paper: Hurdles in treating Hurler disease: potential routes to achieve a “real” cure. Brigitte T. A. van den Broek, et al. Blood Adv. 2020 Jun 23;4(12):2837-2849. PMC7322951, F3
Possible Homo sapiens genes, matched automatically to the figure's text: SAMD9L, CAT, TIMP1, TLR4

Caption: Effects of accumulated lysosomal products on cellular and tissue homeostasis. (1) Accumulation of GAGs in the lysosome leads to enlargement of the lysosome, followed by a loss of membrane integrity. Leakage of H+ out of the lysosome results in a higher pH and may lead to compromised activity of lysosomal hydrolases and secondary lysosomal storage. Furthermore, the higher pH results in impaired fusion of endolysosomes and autolysosomes and a reduced recycling of the M6P receptor. Finally, enlarged lysosomes have decreased diffusion ability inside the cell. (2) Enlargement of the lysosome ultimately results in lysosomal rupture with the escape of cathepsins and proteases in the cell. Simultaneously, lysosomal rupture leads to increased concentration of H+ and Ca2+ in the cytosol. Together, this results in increased reactive oxygen species (ROS) production, necrosis, and apoptosis of cells. (3) The dysfunctional lysosome leads to impaired autophagy and fusion with endolysosomes. Therefore, increased lifespans are seen for autolysosomes and endolysosomes. Impaired autophagy subsequently results in mitochondrial dysfunction. (4) The increased concentration of cytosolic Ca2+ and cellular stress stimulates the release of extracellular vesicles (EVs). This is an alternative protective route for the cell to maintain cellular homeostasis. (5) The accumulation of GAGs in the cell and the secondary affected mechanisms result in tissue alterations and destruction. Connective tissue is the most affected tissue in MPS patients. Studies show altered proteoglycan turnover, altered fibril spacing and alignment, and altered chondrocyte distribution and disruption leading to increased concentrations of matrix metalloproteinase-2 (MMP-2), MMP-9, and tissue inhibitor of metalloproteinase-1 (TIMP-1). Depending on the type of GAG, undegraded GAGs lead to inhibition or activation of cathepsin K, which is necessary for the degradation of aggrecan and collagen I and II. Finally, HS and cellular stress lead to inflammation via activation of the Toll-like receptor 4 (TLR4) pathway. DAMPs, damage associated molecular patterns.
